Curated chemical-gene interactions, Comparative Toxicogenomics Database
Organism: Homo sapiens

Effects on cell and tissue processes:
- [the compound co-treated with Temozolomide] results in decreased cell population proliferation, in Skin, Cell Line, Tumor (PMID 19435820)
- [the compound co-treated with Temozolomide] results in decreased cell population proliferation, in Neuroglia, Cell Line, Tumor (PMID 19435820)

Compound: etoprine (MeSH C013909)
